Regulon: Rex regulon
Organism: Nocardia farcinica IFM 10152
Source: RegPrecise 3
Regulator type: Transcription factor
Regulation mode: repressor
Size: 5 genes in 2 operons
Method: comparative genomics reconstruction; positions are relative to the first gene's start codon
Biological process: Energy metabolism
Effector: NADH
Regulator family: Rex
Regulator locus tag: nfa51710
Regulog: Rex - Nocardiaceae

Regulated operons:
Operon whiB
  Site: TCGTGAAAGCATTCACAA at -106 (score 6.3)
  whiB (nfa45800): WhiB-family transcriptional regulator involved in differentiation and sporulation
Operon rex-hemA-hemC-hemD
  Site: TTGTGCATGGCTTCACAA at -179 (score 5.6)
  rex (nfa51710): Redox-sensitive transcriptional regulator Rex
  hemA (nfa51700): Glutamyl-tRNA reductase (EC 1.2.1.70)
  hemC (nfa51690): Porphobilinogen deaminase (EC 2.5.1.61)
  hemD (nfa51680): Uroporphyrinogen-III methyltransferase (EC 2.1.1.107) / Uroporphyrinogen-III synthase (EC 4.2.1.75)
